Reaction: 24 D-alanine + 24 ATP + Isohexadecanoyllipoteichoic acid (n=24), linked, unsubstituted = 24 diphosphate + 24 AMP + Isohexadecanoyllipoteichoic acid (n=24), linked, D-alanine substituted
Not balanced or not checked.
Compounds:
- D-alanine (MNXM1105731; chebi:57416), C3H7NO2, charge 0, SMILES C[C@@H]([NH3+])C(=O)[O-]
- ATP (MNXM3; chebi:30616), C10H12N5O13P3, charge -4, SMILES NC1=NC=NC2=C1N=CN2[C@@H]1O[C@H](COP(=O)([O-])OP(=O)([O-])OP(=O)([O-])[O-])[C@@H](O)[C@H]1O
- Isohexadecanoyllipoteichoic acid (n=24), linked, unsubstituted (MNXM5793; seedM:cpd15754)
- diphosphate (MNXM11; chebi:33019), HO7P2, charge -3, SMILES [H]OP(=O)([O-])OP(=O)([O-])[O-]
- AMP (MNXM728294; chebi:456215), C10H12N5O7P, charge -2, SMILES NC1=NC=NC2=C1N=CN2[C@@H]1O[C@H](COP(=O)([O-])[O-])[C@@H](O)[C@H]1O
- Isohexadecanoyllipoteichoic acid (n=24), linked, D-alanine substituted (MNXM8763; seedM:cpd15781)

The same reaction in each source database:
- ModelSEED: 24 ATP + 24 D-Alanine + Isohexadecanoyllipoteichoic acid (n=24), linked, unsubstituted = 24 PPi + 24 AMP + 48 H+ + Isohexadecanoyllipoteichoic acid (n=24), linked, D-alanine substituted

Names: isohexadecanoyl-lipoteichoic acid synthesis (n=24), unlinked, D-alanine substituted

Source identifiers: ModelSEED rxn10324
MetaNetX MNXR136320
